Organism: Homo sapiens

Steps in order, forming a cycle whose starting point here is arbitrary:

Reaction 1: SHC binds to the activated TrkA receptor
Reaction: SHC [cytosol] + Activated TrkA receptor complex [plasma membrane] -> Activated TrkA receptor:SHC [plasma membrane]
SHC proteins (SHC 1, 2, 3) are signalling adapters, able to interact with phosphorylated Y496 of TRKA. SHC2 and SHC3 appear to be the primary SHC adaptor proteins in neurons as they are expressed in both the developing and adult nervous system. SHC1 is expressed embryonically but not in the adult brain, whereas SHC3 expression is lower in the embryonic brain and increases post-natally. Pi-Y496 of TrkA can also be bound by FRS2. The competitive binding between Frs2 and SHC at this phospho-tyrosine residue contributes to a cellular switch between cell cycle progression (SHC recruitment) and cell cycle arrest/differentiation (Frs2 recruitment).
Where:
  SHC = any of SHC2, SHC3, SHC1(1-583)
  Activated TrkA receptor complex = complex of 2 p-5Y-NTRK1, beta-NGF homodimer
  p-5Y-NTRK1: with O4'-phospho-L-tyrosine at 496, O4'-phospho-L-tyrosine at 676, O4'-phospho-L-tyrosine at 680, O4'-phospho-L-tyrosine at 681, O4'-phospho-L-tyrosine at 791
  beta-NGF homodimer = complex of 2 NGF
  Activated TrkA receptor:SHC = complex of SHC, Activated TrkA receptor complex
Follows, from another pathway: TrkA receptor autophosphorylates
Next: step 2

Reaction 2: SHC, complexed with TrkA, is tyrosine-phosphorylated
Reaction: ATP [cytosol] + Activated TrkA receptor:SHC [plasma membrane] -> ADP [cytosol] + Activated TrkA receptor:p-SHC [plasma membrane]
Catalyst: Activated TrkA receptor:SHC [plasma membrane], transmembrane receptor protein tyrosine kinase activity (active unit: Phosphorylated TrkA receptor dimer) (EC 2.7.10.1)
Phosphorylation of Shc adapter proteins, and the concomitant recruitment of GRB2/SOS, results in the RAS-dependent, transient activation of ERKs, which is correlated with mitogenic and proliferative cell signalling. Prolonged activation of ERKs is instead regulated by a parallel pathway, involving CRK/C3G-dependent activation of the RAS-like GTPase RAP-1, and takes place in early endosomes.
Where:
  Activated TrkA receptor:p-SHC = complex of p-Y-SHC, Activated TrkA receptor complex
  p-Y-SHC = any of p-Y-SHC1, p-Y-SHC2, p-Y-SHC3
  p-Y-SHC1: with O4'-phospho-L-tyrosine
  p-Y-SHC2: with O4'-phospho-L-tyrosine
  p-Y-SHC3: with O4'-phospho-L-tyrosine
Next: step 3

Reaction 3: Phospho-Shc dissociates from the TrkA receptor
Reaction: Activated TrkA receptor:p-SHC [plasma membrane] -> p-Y-SHC [cytosol] + Activated TrkA receptor complex [plasma membrane]
Once Shc is phosphorylated, it dissociates from the receptor.
Next: step 4, step 1

Reaction 4: GRB2-1:SOS1 binds p-Y-SHC
Reaction: GRB2-1:SOS1 + p-Y-SHC -> GRB2-1:SOS1:p-Y-SHC
Takes place in: cytosol
Tyrosine-phosphorylated SHC1 recruits the SH2 domain of the adaptor protein GRB2, which is complexed with SOS1, an exchange factor for p21 Ras and Rac. GRB2 binds SOS1 through its SH3 domain. This domain can associate with other intracellular targets, including GAB1. ERK and Rsk mediated phosphorylation results in dissociation of the SOS1:GRB2 complex. This may explain why ERK activation through SHC and GRB2:SOS1 is transient. Inactive p21 Ras-GDP is found anchored to the plasma membrane by a farnesyl residue. As SHC is phosphorylated by the the stimulated receptor near to the plasma membrane, the GRB2:SOS1:SHC interaction brings SOS1 into close proximity to p21 Ras.
Where:
  GRB2-1:SOS1 = complex of GRB2-1, SOS1
  GRB2-1:SOS1:p-Y-SHC = complex of GRB2-1:SOS1, p-Y-SHC
PMID: 8810325
Follows, from another pathway: GRB2-1 binds SOS1
Next: step 5

Reaction 5: GRB2-1:SOS1:p-Y-SHC mediated nucleotide exchange of RAS
Reaction: p21 RAS:GDP [plasma membrane] + GTP [cytosol] -> GDP [cytosol] + p21 RAS:GTP [plasma membrane]
Catalyst: GRB2-1:SOS1:p-Y-SHC [cytosol], guanyl-nucleotide exchange factor activity (active unit: SOS1)
SOS1 promotes the formation of GTP-bound RAS, thus activating this protein. RAS activation results in activation of the protein kinases RAF1, B-Raf, and MAP-ERK kinase kinase (MEKK), and the catalytic subunit of PI3K, as well as of a series of RALGEFs. The activation cycle of RAS GTPases is regulated by their interaction with specific guanine nucleotide exchange factors (GEFs) and GTPase-activating proteins (GAPs). GEFs promote activation by inducing the release of GDP, whereas GAPs inactivate RAS-like proteins by stimulating their intrinsic GTPase activity. NGF-induced RAS activation via SHC-GRB2-SOS is maximal at 2 min but it is no longer detected after 5 min. Therefore, the transient activation of RAS obtained through SHC-GRB2-SOS is insufficient for the prolonged activation of ERKs found in NGF-treated cells.
Where:
  p21 RAS:GDP = complex of GDP, mature p21 RAS
  mature p21 RAS = any of S-Farn-Me-PalmS KRAS4A, S-Farn-Me PalmS NRAS, S-Farn-Me-2xPalmS HRAS, S-Farn-Me KRAS4B
  S-Farn-Me-PalmS KRAS4A: with S-farnesyl-L-cysteine methyl ester at 186, S-palmitoyl-L-cysteine at 180
  S-Farn-Me PalmS NRAS: with S-farnesyl-L-cysteine methyl ester at 186, S-palmitoyl-L-cysteine at 181
  S-Farn-Me-2xPalmS HRAS: with S-farnesyl-L-cysteine methyl ester at 186, S-palmitoyl-L-cysteine at 181, S-palmitoyl-L-cysteine at 184
  S-Farn-Me KRAS4B: with S-farnesyl-L-cysteine methyl ester at 185
  p21 RAS:GTP = complex of GTP, mature p21 RAS
Leads on, in another pathway, to: Ral-GDS binds to Ras-GTP

Members (sub-pathways included) (20): GRB2, HRAS, KRAS, MAPK11, MAPK12, MAPK13, MAPK14, MAPKAPK2, MAPKAPK3, NGF, NRAS, NTRK1, RALA, RALB, RALGDS, SHC1, SHC2, SHC3, SOS1, SRC

Pathway: Signalling to RAS
Reactome R-HSA-167044; GO: Ras protein signal transduction (GO:0007265)

Part of: Signalling to ERKs
Sub-pathways:
- p38MAPK events

Signalling through Shc adaptor proteins appears to be identical for both NGF and EGF. It leads to a fast, but transient, MAPK/ERK activation, which is insufficient to explain the prolonged activation of MAPK found in NGF-treated cells.
PMID: 11520933